Biosynthesis of caerulomycin A in Actinoalloteichus sp. WH1-2216-6

Organism: Actinoalloteichus sp. WH1-2216-6 (NCBI taxon 1074250)
Biosynthetic class: NRPS, Type I; PKS
Locus: JF419316.2
Annotation: completeness unknown, quality questionable.

Compounds
caerulomycin A: C12H11N3O2, 229.0851 Da; SMILES COC1=CC(\C=N\O)=NC(=C1)C1=NC=CC=C1; bioactivity: antibacterial, antifungal; database ids npatlas:NPA015275, pubchem:5381230

Genes, in cluster order
AFD30968.1 (1099 aa, + strand): putative formate acetyltransferase. curators exclude it: Gene encodes function not relevant to caerulomycin A
AFD30967.1 (40 aa, - strand): 50S ribosomal protein. curators exclude it: Gene encodes function not relevant to caerulomycin A
AFD30966.1 (269 aa, + strand): ubiquinone/menaquinone biosynthesis melthyltransgerase. predicted role: biosynthetic, additional; curators exclude it: Gene encodes function not relevant to caerulomycin A
AFD30965.1 (430 aa, - strand): CrmT1. predicted role: transport
AFD30964.1 (183 aa, + strand): CrmR1. predicted role: regulatory
AFD30963.1 (608 aa, + strand): CrmT2. predicted role: transport
AFD30962.1 (581 aa, + strand): CrmT3. predicted role: transport
AFD30961.1 (407 aa, + strand): CrmH. predicted role: biosynthetic, additional; domains Acyl-CoA_dh_N, Acyl-CoA_dh_M, Acyl-CoA_dh_1
AFD30960.1 (353 aa, + strand): CrmM. predicted role: biosynthetic, additional
AFD30959.1 (523 aa, - strand): CrmG. predicted role: biosynthetic, additional; domain order Aminotran_3
AFD30958.1 (371 aa, + strand): CrmF. predicted role: other
AEM06018.2 (540 aa, - strand): hypothetical protein. predicted role: biosynthetic, additional; domain order AMP-binding
AFD30957.1 (650 aa, - strand): CrmE. predicted role: biosynthetic, additional; domain order AMP-binding
AFD30956.1 (416 aa, + strand): CrmC. predicted role: biosynthetic, additional; domain order Aminotran_5
AFD30955.1 (395 aa, + strand): CrmD. predicted role: biosynthetic, additional; domains DAO
AFD30954.1 (2484 aa, + strand): CrmA. predicted role: biosynthetic; domain order PKS_KS(Hybrid-KS) - PKS_AT - PCP - Heterocyclization - AMP-binding - PCP
AFD30953.1 (1050 aa, + strand): CrmB. predicted role: biosynthetic; domain order NRPS-COM_Nterm - Condensation_DCL - AMP-binding - PCP
AFD30952.1 (391 aa, + strand): CrmI. predicted role: biosynthetic, additional; domains Acyl-CoA_dh_N, Acyl-CoA_dh_M, Acyl-CoA_dh_1
AFD30951.1 (238 aa, + strand): CrmJ. predicted role: biosynthetic, additional; domain order Thioesterase
AFD30950.1 (183 aa, - strand): CrmR2. predicted role: regulatory
CrmL (AFD30949.1; 421 aa, - strand): Amidohydrolase
AFD30948.1 (369 aa, + strand): CrmN. domain order AMP-binding
AFD30947.1 (466 aa, + strand): CrmO. predicted role: biosynthetic, additional; domains Aldedh
AFD30946.1 (500 aa, + strand): CrmK. predicted role: biosynthetic, additional
AFD30945.1 (205 aa, - strand): F420-dependent NADP oxidoreductase coenzyme. curators exclude it: Gene encodes function not relevant to caerulomycin A

References: PMID 22591508